MNXR202461: reaction in the MetaNetX namespace

Reaction: hydroxyhexadecanal + H2O2 = hexadecane-1,16-diol + O2
Mass and charge balanced.

The same reaction in each source database:
- Rhea 76479: hexadecane-1,16-diol + O2 = hydroxyhexadecanal + H2O2
